Organism: Campylobacter jejuni subsp. jejuni serotype O:23/36 (strain 81-176)

Member: Phosphate acyltransferase, gene plsX (CJJ81176_0351), UniProt A1VY48, EC 2.3.1.274
  a fatty acyl-[ACP] + phosphate = an acyl phosphate + holo-[ACP] [RHEA:42292]
  Location: Cytoplasm
  Function: Catalyzes the reversible formation of acyl-phosphate (acyl-PO(4)) from acyl-[acyl-carrier-protein] (acyl-ACP). This enzyme utilizes acyl-ACP as fatty acyl donor, but not acyl-CoA.
  Evidence for the pathway: by sequence model
Member: Glycerol-3-phosphate acyltransferase, gene plsY (CJJ81176_0381), UniProt A1VY78, EC 2.3.1.275
  an acyl phosphate + sn-glycerol 3-phosphate = a 1-acyl-sn-glycero-3-phosphate + phosphate [RHEA:34075]
  Location: Cell inner membrane; Multi-pass membrane protein
  Function: Catalyzes the transfer of an acyl group from acyl-phosphate (acyl-PO(4)) to glycerol-3-phosphate (G3P) to form lysophosphatidic acid (LPA). This enzyme utilizes acyl-phosphate as fatty acyl donor, but not acyl-CoA or acyl-ACP.
  Evidence for the pathway: by sequence model

Pathway: phospholipid metabolism (lipid metabolism) in Campylobacter jejuni subsp. jejuni serotype O:23/36 (strain 81-176).
